Type: protein
Organism: Homo sapiens

Targets:
- [this protein] down-regulates NfKb-p65/p50 (complex) by demethylation. PMID 20080798
- [this protein] down-regulates RELA by demethylation at Lys218; target in NfKb-p65/p50. PMID 20080798

Regulator: KDM2A
Identifier: Q9Y2K7
Protein name: Lysine-specific demethylase 2A